Ortholog: DNA mismatch repair protein MutS2
KEGG ortholog K07456
Symbol: mutS2

[Pathways]
- Mismatch repair (map03430)

[Functional classification]
- KEGG Orthology (KO) > Brite Hierarchies > Protein families: genetic information processing > DNA repair and recombination proteins
- DNA repair and recombination proteins > Prokaryotic type > SSBR (single strand breaks repair) > MMR (mismatch excision repair) > Mismatch and loop recognition factors

[Genes in model organisms]
- Arabidopsis thaliana (thale cress): AT1G65070
- Bacillus subtilis subsp. subtilis 168: mutSB
- Oryza sativa japonica (Japanese rice): 4337429
- Synechocystis sp. PCC 6803: mutS

[Cross-references]
- COG: COG1193

[References]
- Fukui K et al. Thermus thermophilus MutS2, a MutS paralogue, possesses an endonuclease activity promoted by MutL. J Biochem 135:375-84 (2004) doi:10.1093/jb/mvh045
- Fukui K et al. Inactivation of the DNA repair genes mutS, mutL or the anti-recombination gene mutS2 leads to activation of vitamin B1 biosynthesis genes. PLoS One 6:e19053 (2011) doi:10.1371/journal.pone.0019053
